Wt1 (MGI:MGI:98968)
Organism: Mus musculus
Type: Gene Ontology causal activity model

Annotated activities:
- Wt1 has RNA binding [direct assay: PMID 14681305]
- Wt1 has double-stranded DNA binding [direct assay: PMID 7585606]
- Wt1 acts causally upstream of or within metanephros development (results in development of metanephros) [mutant phenotype: PMID 10322633, PMID 11509181]
- Wt1 acts causally upstream of or within single fertilization [mutant phenotype: PMID 16418481]
- Wt1 acts causally upstream of or within apoptotic process [mutant phenotype: PMID 16418481]
- Wt1 acts causally upstream of or within spermatogenesis [mutant phenotype: PMID 16418481]
- Wt1 acts causally upstream of or within vasculogenesis (occurs in venous system) [mutant phenotype: PMID 16264195]
- Wt1 acts causally upstream of or within sex determination [mutant phenotype: PMID 11509181]
- Wt1 acts causally upstream of or within regulation of transcription by RNA polymerase II [direct assay: PMID 12151099]
- Wt1 acts causally upstream of or within seminiferous tubule development [mutant phenotype: PMID 16418481]
- Wt1 acts causally upstream of or within camera-type eye development (results in development of neural retinal epithelium) [mutant phenotype: PMID 11889045, PMID 15716344]
- Wt1 acts causally upstream of or within male gonad development (results in development of testis) [mutant phenotype: PMID 15063178]
- Wt1 acts causally upstream of or within negative regulation of transcription by RNA polymerase II [sequence orthology: PMID 7585606]
- Wt1 acts causally upstream of or within vasculogenesis (occurs in heart) [mutant phenotype: PMID 16264195]
- Wt1 acts causally upstream of or within regulation of DNA-templated transcription [direct assay: PMID 11889045]
- Wt1 acts causally upstream of or within positive regulation of transcription by RNA polymerase II (input Ntrk2) [direct assay: PMID 16264195]
- Wt1 acts causally upstream of or within Sertoli cell development [mutant phenotype: PMID 16418481]
- Wt1 acts causally upstream of or within regulation of gene expression [mutant phenotype: PMID 16418481]
- Wt1 acts causally upstream of or within germ cell development (occurs in germ cell of testis; results in development of male germ cell) [mutant phenotype: PMID 15063178]
- Wt1 acts causally upstream of or within flagellated sperm motility [mutant phenotype: PMID 16418481]
- Wt1 acts causally upstream of or within tissue development (results in development of olfactory epithelium) [mutant phenotype: PMID 15716344]
- Wt1 acts causally upstream of or within negative regulation of mesenchymal cell apoptotic process involved in metanephros development [mutant phenotype: PMID 8395349]
- Wt1 acts causally upstream of or within vasculogenesis (occurs in arterial system) [mutant phenotype: PMID 16264195]
- Wt1 acts causally upstream of or within mesonephros development [mutant phenotype: PMID 9118800]
- Wt1 acts causally upstream of or within male gonad development [mutant phenotype: PMID 16418481]
Other statements:
- Wt1 (located in cytoplasm (part of inner cell mass)) [direct assay: PMID 14678822]
- Wt1 (located in cytoplasm (part of trophectoderm)) [direct assay: PMID 14678822]
- Wt1 (located in cytoplasm) [direct assay: PMID 14681305]